Clofentezine: biotransformation pathway (enviPath, EAWAG-SOIL)

The environmental fate of clofentezine was investigated in a number of laboratory studies using either unlabelled or 14C-tetrazine ring labelled material. Results of laboratory aerobic route and rate of degradation studies carried out at 15, 22 or 25°C and either 40 or 50% MWHC were available for 5 soils. One major metabolite (>10%) was identified as 2-chlorobenzoic acid (2- chlorobenzylidene) hydrazide (AE C593600), and was present at a maximum of 13% AR after 30 d. Another metabolite was present at 10.8% AR after 21 d in a clay loam soil, however despite further attempts to identify this unknown metabolite, a structure could not be determined. 3 minor metabolites (<10% AR) were present and identified as follows: N, N’bis (2-chlorobenzoyl) hydrazine (AE C512898), 2-chlorobenzoic acid (AE C500233), 2-chlorobenzamide (AE F092117). Uncharacterised radioactivity was present at a maximum of 18.3 % AR after 7 d in a clay loam soil. At 120 d, CO2 represented 20.1-36.9% AR, and unextracted radioactivity represented 21.0-33.1% AR.